MIX17 (SGD:S000004604)
Organism: Saccharomyces cerevisiae S288C
Type: Gene Ontology causal activity model

Annotated activities:
- MIX17 has no recorded molecular function [GO_REF:0000015]
- MIX17 acts in aerobic respiration [PMID 19703468]
Other statements:
- MIX17 (located in cytoplasm) [PMID 14562095]
- MIX17 (located in mitochondrial intermembrane space) [PMID 17095012]
- MIX17 (located in mitochondrion) [PMID 24769239]
- MIX17 (located in nucleus) [PMID 14562095]